Summary of iAs effects on regulators of G1/(S)phase
Heavy metal in cancer: The cell cycle jams with arsenic. Alison K. Barrett, et al. Cell Cycle. 2017;16(18):1641-1642. PMC5602287, Figure 1

Summary of iAs effects on regulators of G1/(S)phase. Protein interactions (shown as solid arrows) and transcriptional targets (dotted arrows) along the E2F1-Rb pathway. All components of this pathway showed decreased activity or transcription after treatment with iAs, with the exception of Rb, whose activity is increased.

Text mining of the figure suggests these Homo sapiens genes: CDC25A, CCNE2, CDK2, E2F1, E2F2
